Deoxyribose-phosphate aldolase (gene DEOC, UniProt Q1JK46, HMDBP12285); also called DERA, 2-deoxy-D-ribose 5-phosphate aldolase, Phosphodeoxyriboaldolase, Deoxyriboaldolase

Organism: Streptococcus pyogenes MGAS9429
EC: 4.1.2.4
Specific function: Catalyzes a reversible aldol reaction between acetaldehyde and D-glyceraldehyde 3-phosphate to generate 2-deoxy-D-ribose 5-phosphate.
Domains: DeoC (PF01791)

Pathways:
2-deoxy-D-ribose 1-phosphate degradation; pentose phosphate pathway

Associated metabolites:
2-Deoxy-D-ribose

Gene Ontology:
Biological process: carbohydrate catabolic process; deoxyribonucleotide catabolic process; deoxyribose phosphate catabolic process
Cellular component: cytoplasm
Molecular function: deoxyribose-phosphate aldolase activity

References:
PMID 16636287